Cln6: innate immunity interactions
Curated in InnateDB. Organism: Mus musculus.

- Cln6 physically interacts with Stat3 (physical interaction; Cln6 dna). chromatin immunoprecipitation assays, fibroblast, embryonic fibroblast cell line, PMID 18065416